Adenosylcobalamin biosynthesis in Methanobrevibacter smithii (strain ATCC 35061 / DSM 861 / OCM 144 / PS)

Class: Cofactor biosynthesis

Sub-pathway: cob(II)yrinate a,c-diamide from sirohydrochlorin (anaerobic route)
Step 6 of 10: Cobalt-precorrin-5B C(1)-methyltransferase, gene cbiD (Msm_0837), UniProt A5ULG4, EC 2.1.1.195
  Co-precorrin-5B + S-adenosyl-L-methionine = Co-precorrin-6A + S-adenosyl-L-homocysteine [RHEA:26285]
  Evidence for the pathway: by sequence model
Step 8 of 10: Probable cobalt-precorrin-6B C(15)-methyltransferase (decarboxylating), gene cbiT (Msm_0238), UniProt A5UJR5, EC 2.1.1.196
  Co-precorrin-6B + S-adenosyl-L-methionine = Co-precorrin-7 + S-adenosyl-L-homocysteine + CO2 [RHEA:36067]
  Evidence for the pathway: by sequence model
Step 10 of 10: Cobyrinate a,c-diamide synthase, gene cbiA (Msm_1215), UniProt A5UMJ2, EC 6.3.5.11, 6.3.5.12
  cob(II)yrinate + 2 L-glutamine + 2 ATP + 2 H2O = cob(II)yrinate a,c diamide + 2 L-glutamate + 2 ADP + 2 phosphate + 2 H(+) [RHEA:26289]
  Ni-sirohydrochlorin + 2 L-glutamine + 2 ATP + 2 H2O = Ni-sirohydrochlorin a,c-diamide + 2 L-glutamate + 2 ADP + 2 phosphate + 2 H(+) [RHEA:52896]
  Cofactors: Mg(2+)
  Evidence for the pathway: by sequence model
